Category: Hepatocarcinoma cell lines
Organism: Homo sapiens
Source: UniProt tissue, tissue

Members (3):
- CLDN6, CLDN9, PINX1